SNX8 (Homo sapiens): relations recorded in Comparative Toxicogenomics Database
Pathway Commons computed the links between genes from records about chemicals. Many just mean that two genes share a chemical or a treatment in the cited papers.

SNX8 has its state changed by OGA.
SNX8 is affected by (-)-epigallocatechin 3-gallate [PMID 22079256]; 2,2',4,4'-Tetrabromodiphenyl ether [PMID 31675489]; 2,2',5,5'-tetrachlorobiphenyl [PMID 36804509]; 2,4,6-tribromophenol [PMID 31675489]; 2,4-dibromophenyl 2,4,6-tribromophenyl ether [PMID 31675489]; 3,3',5,5'-tetrabromobisphenol A [PMID 31675489]; Aflatoxin B2 alpha [PMID 30157460]; Arsenic [PMID 25304211]; FR900359 [PMID 37730182]; N(alpha)-methyl-L-tryptophan [PMID 31054353]; acrolein [PMID 32699268]; aflatoxin B1 [PMID 30157460]; alpha-pinene [PMID 32699268]; aristolochic acid A [PMID 33212167]; benzo[a]pyrene [PMID 20106945]; bisphenol A [PMID 31601247, 31675489]; butanal [PMID 26079696]; caffeine [PMID 35688186]; copper(II) oxide [PMID 22077320]; copper(II) sulfate [PMID 19549813]; cyclosporin A [PMID 20106945, 25562108]; decabromodiphenyl ether [PMID 31675489]; dicrotophos [PMID 28302478]; doxorubicin [PMID 29803840]; enzyme inhibitor [PMID 23301498].
SNX8 is affected by fulvestrant [PMID 31601247]; isobutanol [PMID 29432896]; methyl methanesulfonate [PMID 23649840]; nickel atom [PMID 24768652, 25583101]; ozone [PMID 32699268]; potassium chromate [PMID 22079256]; quercetin [PMID 21632981]; silicon dioxide [PMID 25895662]; valproic acid [PMID 25979313, 28001369, 29154799]; volatile organic compound [PMID 32699268].